Target: NEXN
Organism: Homo sapiens
Identifier: Q0ZGT2
Protein name: Nexilin

Regulation collected from pathway and interaction resources:
1. AR (Androgen receptor) regulates transcription of NEXN [HTRIdb; PMID 20610535]
2. Binding partners, no direction known: ACTB [Adhesome, Wang; PMID 15823560]; HSPB1 [Adhesome, Lit-BM-17; PMID 25277244]

Intercellular roles and location: intracellular, intracellular intercellular related